# Co-activation;DNA Binding;DNA-Binding: sequence-specific;TF Binding: TF co-factor binding;TF Gene Candidate
Organism: Homo sapiens
Source: Lambert2018, tfcat annot

Members (2):
1. ATF6, VDR